Deacylation: reactions of human microbiome metabolites

Source: MiMeDB, the Microbial Metabolites Database

Reactions (main precursor => main product)
CL(10:0/15:0/22:1(11Z)/25:1(9Z)) => 2-MLCL(22:1(11Z)/25:1(9Z)/10:0/0:0); enzyme: Cardiolipin-specific deacylase 1, mitochondrial; found in 2 microbes, among them Saccharomyces cerevisiae, Schizosaccharomyces pombe; source RHEA
CL(10:0/15:0/22:1(9Z)/23:1(11Z)) => 2-MLCL(22:1(9Z)/23:1(11Z)/10:0/0:0); enzyme: Cardiolipin-specific deacylase 1, mitochondrial; found in 2 microbes, among them Saccharomyces cerevisiae, Schizosaccharomyces pombe; source RHEA
CL(10:0/15:0/22:1(9Z)/23:1(9Z)) => 2-MLCL(22:1(9Z)/23:1(9Z)/10:0/0:0); enzyme: Cardiolipin-specific deacylase 1, mitochondrial; found in 2 microbes, among them Saccharomyces cerevisiae, Schizosaccharomyces pombe; source RHEA
CL(10:0/15:0/22:1(9Z)/25:0) => 2-MLCL(22:1(9Z)/25:0/10:0/0:0); enzyme: Cardiolipin-specific deacylase 1, mitochondrial; found in 2 microbes, among them Saccharomyces cerevisiae, Schizosaccharomyces pombe; source RHEA
CL(10:0/15:0/22:1(9Z)/25:1(11Z)) => 2-MLCL(22:1(9Z)/25:1(11Z)/10:0/0:0); enzyme: Cardiolipin-specific deacylase 1, mitochondrial; found in 2 microbes, among them Saccharomyces cerevisiae, Schizosaccharomyces pombe; source RHEA
CL(10:0/15:0/22:1(9Z)/25:1(9Z)) => 2-MLCL(22:1(9Z)/25:1(9Z)/10:0/0:0); enzyme: Cardiolipin-specific deacylase 1, mitochondrial; found in 2 microbes, among them Saccharomyces cerevisiae, Schizosaccharomyces pombe; source RHEA
CL(10:0/15:0/23:1(11Z)/24:0) => 2-MLCL(23:1(11Z)/24:0/10:0/0:0); enzyme: Cardiolipin-specific deacylase 1, mitochondrial; found in 2 microbes, among them Saccharomyces cerevisiae, Schizosaccharomyces pombe; source RHEA
CL(10:0/15:0/23:1(11Z)/24:1(11Z)) => 2-MLCL(23:1(11Z)/24:1(11Z)/10:0/0:0); enzyme: Cardiolipin-specific deacylase 1, mitochondrial; found in 2 microbes, among them Saccharomyces cerevisiae, Schizosaccharomyces pombe; source RHEA
CL(10:0/15:0/23:1(11Z)/24:1(9Z)) => 2-MLCL(23:1(11Z)/24:1(9Z)/10:0/0:0); enzyme: Cardiolipin-specific deacylase 1, mitochondrial; found in 2 microbes, among them Saccharomyces cerevisiae, Schizosaccharomyces pombe; source RHEA
CL(10:0/15:0/23:1(9Z)/24:0) => 2-MLCL(23:1(9Z)/24:0/10:0/0:0); enzyme: Cardiolipin-specific deacylase 1, mitochondrial; found in 2 microbes, among them Saccharomyces cerevisiae, Schizosaccharomyces pombe; source RHEA
CL(10:0/15:0/23:1(9Z)/24:1(11Z)) => 2-MLCL(23:1(9Z)/24:1(11Z)/10:0/0:0); enzyme: Cardiolipin-specific deacylase 1, mitochondrial; found in 2 microbes, among them Saccharomyces cerevisiae, Schizosaccharomyces pombe; source RHEA
CL(10:0/15:0/23:1(9Z)/24:1(9Z)) => 2-MLCL(23:1(9Z)/24:1(9Z)/10:0/0:0); enzyme: Cardiolipin-specific deacylase 1, mitochondrial; found in 2 microbes, among them Saccharomyces cerevisiae, Schizosaccharomyces pombe; source RHEA
CL(10:0/15:1(11Z)/15:1(11Z)/20:0) => 2-MLCL(10:0/0:0/15:1(11Z)/20:0); enzyme: Cardiolipin-specific deacylase 1, mitochondrial; found in 2 microbes, among them Saccharomyces cerevisiae, Schizosaccharomyces pombe; source RHEA
CL(10:0/15:1(11Z)/15:1(11Z)/20:1(11Z)) => 2-MLCL(10:0/0:0/15:1(11Z)/20:1(11Z)); enzyme: Cardiolipin-specific deacylase 1, mitochondrial; found in 2 microbes, among them Saccharomyces cerevisiae, Schizosaccharomyces pombe; source RHEA
CL(10:0/15:1(11Z)/15:1(11Z)/20:1(13Z)) => 2-MLCL(10:0/0:0/15:1(11Z)/20:1(13Z)); enzyme: Cardiolipin-specific deacylase 1, mitochondrial; found in 2 microbes, among them Saccharomyces cerevisiae, Schizosaccharomyces pombe; source RHEA
CL(10:0/15:1(11Z)/15:1(11Z)/22:0) => 2-MLCL(10:0/0:0/15:1(11Z)/22:0); enzyme: Cardiolipin-specific deacylase 1, mitochondrial; found in 2 microbes, among them Saccharomyces cerevisiae, Schizosaccharomyces pombe; source RHEA
CL(10:0/15:1(11Z)/15:1(11Z)/22:1(11Z)) => 2-MLCL(10:0/0:0/15:1(11Z)/22:1(11Z)); enzyme: Cardiolipin-specific deacylase 1, mitochondrial; found in 2 microbes, among them Saccharomyces cerevisiae, Schizosaccharomyces pombe; source RHEA
CL(10:0/15:1(11Z)/15:1(11Z)/22:1(9Z)) => 2-MLCL(10:0/0:0/15:1(11Z)/22:1(9Z)); enzyme: Cardiolipin-specific deacylase 1, mitochondrial; found in 2 microbes, among them Saccharomyces cerevisiae, Schizosaccharomyces pombe; source RHEA
CL(10:0/15:1(11Z)/15:1(11Z)/24:0) => 2-MLCL(10:0/0:0/15:1(11Z)/24:0); enzyme: Cardiolipin-specific deacylase 1, mitochondrial; found in 2 microbes, among them Saccharomyces cerevisiae, Schizosaccharomyces pombe; source RHEA
CL(10:0/15:1(11Z)/15:1(11Z)/24:1(11Z)) => 2-MLCL(10:0/0:0/15:1(11Z)/24:1(11Z)); enzyme: Cardiolipin-specific deacylase 1, mitochondrial; found in 2 microbes, among them Saccharomyces cerevisiae, Schizosaccharomyces pombe; source RHEA
CL(10:0/15:1(11Z)/15:1(11Z)/24:1(9Z)) => 2-MLCL(10:0/0:0/15:1(11Z)/24:1(9Z)); enzyme: Cardiolipin-specific deacylase 1, mitochondrial; found in 2 microbes, among them Saccharomyces cerevisiae, Schizosaccharomyces pombe; source RHEA
CL(10:0/15:1(11Z)/15:1(11Z)/26:0) => 2-MLCL(10:0/0:0/15:1(11Z)/26:0); enzyme: Cardiolipin-specific deacylase 1, mitochondrial; found in 2 microbes, among them Saccharomyces cerevisiae, Schizosaccharomyces pombe; source RHEA
CL(10:0/15:1(11Z)/15:1(11Z)/26:1(11Z)) => 2-MLCL(10:0/0:0/15:1(11Z)/26:1(11Z)); enzyme: Cardiolipin-specific deacylase 1, mitochondrial; found in 2 microbes, among them Saccharomyces cerevisiae, Schizosaccharomyces pombe; source RHEA
CL(10:0/15:1(11Z)/15:1(11Z)/28:0) => 2-MLCL(10:0/0:0/15:1(11Z)/28:0); enzyme: Cardiolipin-specific deacylase 1, mitochondrial; found in 2 microbes, among them Saccharomyces cerevisiae, Schizosaccharomyces pombe; source RHEA
CL(10:0/15:1(11Z)/15:1(11Z)/28:1(11Z)) => 2-MLCL(10:0/0:0/15:1(11Z)/28:1(11Z)); enzyme: Cardiolipin-specific deacylase 1, mitochondrial; found in 2 microbes, among them Saccharomyces cerevisiae, Schizosaccharomyces pombe; source RHEA
CL(10:0/15:1(11Z)/15:1(11Z)/30:0) => 2-MLCL(10:0/0:0/15:1(11Z)/30:0); enzyme: Cardiolipin-specific deacylase 1, mitochondrial; found in 2 microbes, among them Saccharomyces cerevisiae, Schizosaccharomyces pombe; source RHEA
CL(10:0/15:1(11Z)/15:1(9Z)/20:0) => 2-MLCL(10:0/0:0/15:1(9Z)/20:0); enzyme: Cardiolipin-specific deacylase 1, mitochondrial; found in 2 microbes, among them Saccharomyces cerevisiae, Schizosaccharomyces pombe; source RHEA
CL(10:0/15:1(11Z)/15:1(9Z)/20:1(11Z)) => 2-MLCL(10:0/0:0/15:1(9Z)/20:1(11Z)); enzyme: Cardiolipin-specific deacylase 1, mitochondrial; found in 2 microbes, among them Saccharomyces cerevisiae, Schizosaccharomyces pombe; source RHEA
CL(10:0/15:1(11Z)/15:1(9Z)/20:1(13Z)) => 2-MLCL(10:0/0:0/15:1(9Z)/20:1(13Z)); enzyme: Cardiolipin-specific deacylase 1, mitochondrial; found in 2 microbes, among them Saccharomyces cerevisiae, Schizosaccharomyces pombe; source RHEA
CL(10:0/15:1(11Z)/15:1(9Z)/22:0) => 2-MLCL(10:0/0:0/15:1(9Z)/22:0); enzyme: Cardiolipin-specific deacylase 1, mitochondrial; found in 2 microbes, among them Saccharomyces cerevisiae, Schizosaccharomyces pombe; source RHEA
CL(10:0/15:1(11Z)/15:1(9Z)/22:1(11Z)) => 2-MLCL(10:0/0:0/15:1(9Z)/22:1(11Z)); enzyme: Cardiolipin-specific deacylase 1, mitochondrial; found in 2 microbes, among them Saccharomyces cerevisiae, Schizosaccharomyces pombe; source RHEA
CL(10:0/15:1(11Z)/15:1(9Z)/28:0) => 2-MLCL(10:0/0:0/15:1(9Z)/28:0); enzyme: Cardiolipin-specific deacylase 1, mitochondrial; found in 2 microbes, among them Saccharomyces cerevisiae, Schizosaccharomyces pombe; source RHEA
CL(10:0/15:1(11Z)/15:1(9Z)/28:1(11Z)) => 2-MLCL(10:0/0:0/15:1(9Z)/28:1(11Z)); enzyme: Cardiolipin-specific deacylase 1, mitochondrial; found in 2 microbes, among them Saccharomyces cerevisiae, Schizosaccharomyces pombe; source RHEA
CL(10:0/15:1(11Z)/15:1(9Z)/30:0) => 2-MLCL(10:0/0:0/15:1(9Z)/30:0); enzyme: Cardiolipin-specific deacylase 1, mitochondrial; found in 2 microbes, among them Saccharomyces cerevisiae, Schizosaccharomyces pombe; source RHEA
CL(10:0/15:1(11Z)/16:0/23:1(11Z)) => 2-MLCL(16:0/23:1(11Z)/10:0/0:0); enzyme: Cardiolipin-specific deacylase 1, mitochondrial; found in 2 microbes, among them Saccharomyces cerevisiae, Schizosaccharomyces pombe; source RHEA
CL(10:0/15:1(11Z)/16:0/23:1(9Z)) => 2-MLCL(16:0/23:1(9Z)/10:0/0:0); enzyme: Cardiolipin-specific deacylase 1, mitochondrial; found in 2 microbes, among them Saccharomyces cerevisiae, Schizosaccharomyces pombe; source RHEA
CL(10:0/15:1(11Z)/16:0/25:0) => 2-MLCL(16:0/25:0/10:0/0:0); enzyme: Cardiolipin-specific deacylase 1, mitochondrial; found in 2 microbes, among them Saccharomyces cerevisiae, Schizosaccharomyces pombe; source RHEA
CL(10:0/15:1(11Z)/16:0/25:1(11Z)) => 2-MLCL(16:0/25:1(11Z)/10:0/0:0); enzyme: Cardiolipin-specific deacylase 1, mitochondrial; found in 2 microbes, among them Saccharomyces cerevisiae, Schizosaccharomyces pombe; source RHEA
CL(10:0/15:1(11Z)/16:0/25:1(9Z)) => 2-MLCL(16:0/25:1(9Z)/10:0/0:0); enzyme: Cardiolipin-specific deacylase 1, mitochondrial; found in 2 microbes, among them Saccharomyces cerevisiae, Schizosaccharomyces pombe; source RHEA
CL(10:0/15:1(11Z)/16:0/27:0) => 2-MLCL(16:0/27:0/10:0/0:0); enzyme: Cardiolipin-specific deacylase 1, mitochondrial; found in 2 microbes, among them Saccharomyces cerevisiae, Schizosaccharomyces pombe; source RHEA
CL(10:0/15:1(11Z)/16:0/27:1(11Z)) => 2-MLCL(16:0/27:1(11Z)/10:0/0:0); enzyme: Cardiolipin-specific deacylase 1, mitochondrial; found in 2 microbes, among them Saccharomyces cerevisiae, Schizosaccharomyces pombe; source RHEA
CL(10:0/15:1(11Z)/16:0/27:1(9Z)) => 2-MLCL(16:0/27:1(9Z)/10:0/0:0); enzyme: Cardiolipin-specific deacylase 1, mitochondrial; found in 2 microbes, among them Saccharomyces cerevisiae, Schizosaccharomyces pombe; source RHEA
CL(10:0/15:1(11Z)/16:0/29:0) => 2-MLCL(16:0/29:0/10:0/0:0); enzyme: Cardiolipin-specific deacylase 1, mitochondrial; found in 2 microbes, among them Saccharomyces cerevisiae, Schizosaccharomyces pombe; source RHEA
CL(10:0/15:1(11Z)/16:1(11Z)/23:1(11Z)) => 2-MLCL(16:1(11Z)/23:1(11Z)/10:0/0:0); enzyme: Cardiolipin-specific deacylase 1, mitochondrial; found in 2 microbes, among them Saccharomyces cerevisiae, Schizosaccharomyces pombe; source RHEA
CL(10:0/15:1(11Z)/16:1(11Z)/23:1(9Z)) => 2-MLCL(16:1(11Z)/23:1(9Z)/10:0/0:0); enzyme: Cardiolipin-specific deacylase 1, mitochondrial; found in 2 microbes, among them Saccharomyces cerevisiae, Schizosaccharomyces pombe; source RHEA
CL(10:0/15:1(11Z)/16:1(11Z)/25:0) => 2-MLCL(16:1(11Z)/25:0/10:0/0:0); enzyme: Cardiolipin-specific deacylase 1, mitochondrial; found in 2 microbes, among them Saccharomyces cerevisiae, Schizosaccharomyces pombe; source RHEA
CL(10:0/15:1(11Z)/16:1(11Z)/25:1(11Z)) => 2-MLCL(16:1(11Z)/25:1(11Z)/10:0/0:0); enzyme: Cardiolipin-specific deacylase 1, mitochondrial; found in 2 microbes, among them Saccharomyces cerevisiae, Schizosaccharomyces pombe; source RHEA
CL(10:0/15:1(11Z)/16:1(11Z)/25:1(9Z)) => 2-MLCL(16:1(11Z)/25:1(9Z)/10:0/0:0); enzyme: Cardiolipin-specific deacylase 1, mitochondrial; found in 2 microbes, among them Saccharomyces cerevisiae, Schizosaccharomyces pombe; source RHEA
CL(10:0/15:1(11Z)/16:1(11Z)/27:0) => 2-MLCL(16:1(11Z)/27:0/10:0/0:0); enzyme: Cardiolipin-specific deacylase 1, mitochondrial; found in 2 microbes, among them Saccharomyces cerevisiae, Schizosaccharomyces pombe; source RHEA
CL(10:0/15:1(11Z)/16:1(11Z)/27:1(11Z)) => 2-MLCL(16:1(11Z)/27:1(11Z)/10:0/0:0); enzyme: Cardiolipin-specific deacylase 1, mitochondrial; found in 2 microbes, among them Saccharomyces cerevisiae, Schizosaccharomyces pombe; source RHEA
CL(10:0/15:1(11Z)/16:1(11Z)/27:1(9Z)) => 2-MLCL(16:1(11Z)/27:1(9Z)/10:0/0:0); enzyme: Cardiolipin-specific deacylase 1, mitochondrial; found in 2 microbes, among them Saccharomyces cerevisiae, Schizosaccharomyces pombe; source RHEA
CL(10:0/15:1(11Z)/16:1(11Z)/29:0) => 2-MLCL(16:1(11Z)/29:0/10:0/0:0); enzyme: Cardiolipin-specific deacylase 1, mitochondrial; found in 2 microbes, among them Saccharomyces cerevisiae, Schizosaccharomyces pombe; source RHEA
CL(10:0/15:1(11Z)/16:1(9Z)/23:1(11Z)) => 2-MLCL(16:1(9Z)/23:1(11Z)/10:0/0:0); enzyme: Cardiolipin-specific deacylase 1, mitochondrial; found in 2 microbes, among them Saccharomyces cerevisiae, Schizosaccharomyces pombe; source RHEA
CL(10:0/15:1(11Z)/16:1(9Z)/23:1(9Z)) => 2-MLCL(16:1(9Z)/23:1(9Z)/10:0/0:0); enzyme: Cardiolipin-specific deacylase 1, mitochondrial; found in 2 microbes, among them Saccharomyces cerevisiae, Schizosaccharomyces pombe; source RHEA
CL(10:0/15:1(11Z)/16:1(9Z)/25:0) => 2-MLCL(16:1(9Z)/25:0/10:0/0:0); enzyme: Cardiolipin-specific deacylase 1, mitochondrial; found in 2 microbes, among them Saccharomyces cerevisiae, Schizosaccharomyces pombe; source RHEA
CL(10:0/15:1(11Z)/16:1(9Z)/25:1(11Z)) => 2-MLCL(16:1(9Z)/25:1(11Z)/10:0/0:0); enzyme: Cardiolipin-specific deacylase 1, mitochondrial; found in 2 microbes, among them Saccharomyces cerevisiae, Schizosaccharomyces pombe; source RHEA
CL(10:0/15:1(11Z)/18:1(11Z)/27:0) => 2-MLCL(18:1(11Z)/27:0/10:0/0:0); enzyme: Cardiolipin-specific deacylase 1, mitochondrial; found in 2 microbes, among them Saccharomyces cerevisiae, Schizosaccharomyces pombe; source RHEA
CL(10:0/15:1(11Z)/18:1(11Z)/27:1(11Z)) => 2-MLCL(18:1(11Z)/27:1(11Z)/10:0/0:0); enzyme: Cardiolipin-specific deacylase 1, mitochondrial; found in 2 microbes, among them Saccharomyces cerevisiae, Schizosaccharomyces pombe; source RHEA
CL(10:0/15:1(11Z)/18:1(11Z)/27:1(9Z)) => 2-MLCL(18:1(11Z)/27:1(9Z)/10:0/0:0); enzyme: Cardiolipin-specific deacylase 1, mitochondrial; found in 2 microbes, among them Saccharomyces cerevisiae, Schizosaccharomyces pombe; source RHEA
CL(10:0/15:1(11Z)/18:1(11Z)/29:0) => 2-MLCL(18:1(11Z)/29:0/10:0/0:0); enzyme: Cardiolipin-specific deacylase 1, mitochondrial; found in 2 microbes, among them Saccharomyces cerevisiae, Schizosaccharomyces pombe; source RHEA
CL(10:0/15:1(11Z)/18:1(9Z)/23:1(11Z)) => 2-MLCL(18:1(9Z)/23:1(11Z)/10:0/0:0); enzyme: Cardiolipin-specific deacylase 1, mitochondrial; found in 2 microbes, among them Saccharomyces cerevisiae, Schizosaccharomyces pombe; source RHEA
CL(10:0/15:1(11Z)/18:1(9Z)/23:1(9Z)) => 2-MLCL(18:1(9Z)/23:1(9Z)/10:0/0:0); enzyme: Cardiolipin-specific deacylase 1, mitochondrial; found in 2 microbes, among them Saccharomyces cerevisiae, Schizosaccharomyces pombe; source RHEA
CL(10:0/15:1(11Z)/18:1(9Z)/25:0) => 2-MLCL(18:1(9Z)/25:0/10:0/0:0); enzyme: Cardiolipin-specific deacylase 1, mitochondrial; found in 2 microbes, among them Saccharomyces cerevisiae, Schizosaccharomyces pombe; source RHEA
CL(10:0/15:1(11Z)/18:1(9Z)/25:1(11Z)) => 2-MLCL(18:1(9Z)/25:1(11Z)/10:0/0:0); enzyme: Cardiolipin-specific deacylase 1, mitochondrial; found in 2 microbes, among them Saccharomyces cerevisiae, Schizosaccharomyces pombe; source RHEA
CL(10:0/15:1(11Z)/18:1(9Z)/25:1(9Z)) => 2-MLCL(18:1(9Z)/25:1(9Z)/10:0/0:0); enzyme: Cardiolipin-specific deacylase 1, mitochondrial; found in 2 microbes, among them Saccharomyces cerevisiae, Schizosaccharomyces pombe; source RHEA
CL(10:0/15:1(11Z)/18:1(9Z)/27:0) => 2-MLCL(18:1(9Z)/27:0/10:0/0:0); enzyme: Cardiolipin-specific deacylase 1, mitochondrial; found in 2 microbes, among them Saccharomyces cerevisiae, Schizosaccharomyces pombe; source RHEA
CL(10:0/15:1(11Z)/18:1(9Z)/27:1(11Z)) => 2-MLCL(18:1(9Z)/27:1(11Z)/10:0/0:0); enzyme: Cardiolipin-specific deacylase 1, mitochondrial; found in 2 microbes, among them Saccharomyces cerevisiae, Schizosaccharomyces pombe; source RHEA
CL(10:0/15:1(11Z)/18:1(9Z)/27:1(9Z)) => 2-MLCL(18:1(9Z)/27:1(9Z)/10:0/0:0); enzyme: Cardiolipin-specific deacylase 1, mitochondrial; found in 2 microbes, among them Saccharomyces cerevisiae, Schizosaccharomyces pombe; source RHEA
CL(10:0/15:1(11Z)/18:1(9Z)/29:0) => 2-MLCL(18:1(9Z)/29:0/10:0/0:0); enzyme: Cardiolipin-specific deacylase 1, mitochondrial; found in 2 microbes, among them Saccharomyces cerevisiae, Schizosaccharomyces pombe; source RHEA
CL(10:0/15:1(11Z)/20:0/23:1(11Z)) => 2-MLCL(20:0/23:1(11Z)/10:0/0:0); enzyme: Cardiolipin-specific deacylase 1, mitochondrial; found in 2 microbes, among them Saccharomyces cerevisiae, Schizosaccharomyces pombe; source RHEA
CL(10:0/15:1(11Z)/20:0/23:1(9Z)) => 2-MLCL(20:0/23:1(9Z)/10:0/0:0); enzyme: Cardiolipin-specific deacylase 1, mitochondrial; found in 2 microbes, among them Saccharomyces cerevisiae, Schizosaccharomyces pombe; source RHEA
CL(10:0/15:1(11Z)/20:0/25:0) => 2-MLCL(20:0/25:0/10:0/0:0); enzyme: Cardiolipin-specific deacylase 1, mitochondrial; found in 2 microbes, among them Saccharomyces cerevisiae, Schizosaccharomyces pombe; source RHEA
CL(10:0/15:1(11Z)/20:0/25:1(11Z)) => 2-MLCL(20:0/25:1(11Z)/10:0/0:0); enzyme: Cardiolipin-specific deacylase 1, mitochondrial; found in 2 microbes, among them Saccharomyces cerevisiae, Schizosaccharomyces pombe; source RHEA
CL(10:0/15:1(11Z)/20:0/25:1(9Z)) => 2-MLCL(20:0/25:1(9Z)/10:0/0:0); enzyme: Cardiolipin-specific deacylase 1, mitochondrial; found in 2 microbes, among them Saccharomyces cerevisiae, Schizosaccharomyces pombe; source RHEA
CL(10:0/15:1(11Z)/20:0/27:0) => 2-MLCL(20:0/27:0/10:0/0:0); enzyme: Cardiolipin-specific deacylase 1, mitochondrial; found in 2 microbes, among them Saccharomyces cerevisiae, Schizosaccharomyces pombe; source RHEA
CL(10:0/15:1(11Z)/20:0/27:1(11Z)) => 2-MLCL(20:0/27:1(11Z)/10:0/0:0); enzyme: Cardiolipin-specific deacylase 1, mitochondrial; found in 2 microbes, among them Saccharomyces cerevisiae, Schizosaccharomyces pombe; source RHEA
CL(10:0/15:1(11Z)/20:0/27:1(9Z)) => 2-MLCL(20:0/27:1(9Z)/10:0/0:0); enzyme: Cardiolipin-specific deacylase 1, mitochondrial; found in 2 microbes, among them Saccharomyces cerevisiae, Schizosaccharomyces pombe; source RHEA
CL(10:0/15:1(11Z)/20:1(11Z)/23:1(11Z)) => 2-MLCL(20:1(11Z)/23:1(11Z)/10:0/0:0); enzyme: Cardiolipin-specific deacylase 1, mitochondrial; found in 2 microbes, among them Saccharomyces cerevisiae, Schizosaccharomyces pombe; source RHEA
CL(10:0/15:1(11Z)/20:1(11Z)/23:1(9Z)) => 2-MLCL(20:1(11Z)/23:1(9Z)/10:0/0:0); enzyme: Cardiolipin-specific deacylase 1, mitochondrial; found in 2 microbes, among them Saccharomyces cerevisiae, Schizosaccharomyces pombe; source RHEA
CL(10:0/15:1(11Z)/20:1(11Z)/25:0) => 2-MLCL(20:1(11Z)/25:0/10:0/0:0); enzyme: Cardiolipin-specific deacylase 1, mitochondrial; found in 2 microbes, among them Saccharomyces cerevisiae, Schizosaccharomyces pombe; source RHEA